1',3'-bis-[1-(9Z-octadecenoyl)-sn-glycero-3-phospho]-glycerol (cpd40835) in ModelSEED biochemistry

formula C45H84O15P2, charge -2; SMILES CCCCCCCC/C=C\CCCCCCCC(=O)OC[C@@H](O)COP(=O)([O-])OCC(O)COP(=O)([O-])OC[C@H](O)COC(=O)CCCCCCC/C=C\CCCCCCCC; InChIKey TZWVVHWEXQUYPT-YDAWRACYSA-L

Synonyms: 1',3'-bis[1-(9Z)-octadecenoyl-sn-glycero-3-phospho]glycerol(2-); bis{(2R)-2-hydroxy-3-[(9Z)-octadec-9-enoyloxy]propyl} 2-hydroxypropane-1,3-diyl bis(phosphate); dioleyl dilysocardiolipin(2-)

ChEBI 77256

Formed in:
- H2O + 1'-[1,2-di-(9Z-octadecenoyl)-sn-glycero-3-phospho]-3'-[1-(9Z-octadecenoyl)-sn-glycero-3-phospho]-glycerol => H+ + Oleate + 1',3'-bis-[1-(9Z-octadecenoyl)-sn-glycero-3-phospho]-glycerol (rxn51181)
- 2 1'-[1,2-di-(9Z-octadecenoyl)-sn-glycero-3-phospho]-3'-[1-(9Z-octadecenoyl)-sn-glycero-3-phospho]-glycerol <=> 1',3'-bis[1,2-di-(9Z-octadecenoyl)-sn-glycero-3-phospho]-glycerol + 1',3'-bis-[1-(9Z-octadecenoyl)-sn-glycero-3-phospho]-glycerol (rxn56395)